Pick1/AMPA glutamate receptor clustering
GO-CAM causal activity model. Organism: Rattus norvegicus.
Gene products: Gria2, Grip1, Pick1, Prkca

Activities in causal order:
1. protein kinase C binding, enabled by Pick1 [PMID 11466413]
   input: Prkca [PMID 11466413]; phorbol ester [PMID 11466413]
   occurs in: neuron spine (part of Hippocampus) [PMID 11466413]
   part of: positive regulation of protein localization to plasma membrane [PMID 11466413]
   directly negatively regulates (-) step 2 (Pick1 PDZ domain binding) [PMID 16055064]
   directly positively regulates (+) step 3 (Pick1 protein binding) [PMID 11466413]
   is constitutively upstream of step 4 (Prkca protein serine kinase activity) [PMID 11466413]

2. PDZ domain binding, enabled by Pick1 [PMID 16055064]
   input: Pick1 [PMID 16055064]

3. protein binding, enabled by Pick1 [PMID 16055064]
   input: Grip1 [PMID 16055064]
   part of: positive regulation of AMPA glutamate receptor clustering [PMID 11466413]
   directly positively regulates (+) step 4 (Prkca protein serine kinase activity) [PMID 16055064]

4. protein serine kinase activity, enabled by Prkca [PMID 19908285]
   input: Gria2 [PMID 19908285]
   occurs in: neuron spine [PMID 11466413]
   part of: receptor-mediated endocytosis [PMID 16055064]
   directly negatively regulates (-) step 5 (Grip1 ionotropic glutamate receptor binding) [PMID 16055064]

5. ionotropic glutamate receptor binding, enabled by Grip1 [pmid:9069286]
   input: Gria2 [pmid:9069286]
   part of: receptor-mediated endocytosis [PMID 16055064]